Proposed model for t-PA regulation by retinoids in human amnion
Retinoids regulate human amniotic tissue-type plasminogen activator gene by a two-step mechanism. Valerie Borel, et al. J Cell Mol Med. 2010 Jun;14(6b):1793-1805. PMC3829039, F6

Proposed model for t-PA regulation by retinoids in human amnion. (A) First-step regulation of t-PA by a RAR-α-dependent pathway. Before and up to 12 hrs, retinoids simultaneously stimulate t-PA and RAR-β expression through RAR-α signalling. (B) Second-step regulation of t-PA by a RAR-β-delayed pathway. After 12 hrs, RAR-β is able to induce a higher t-PA expression than in the first step.

Text mining of the figure suggests these Homo sapiens genes: RXRG, RXRB, RARA, RXRA, RARB
